A drug

## Properties
Formula: C7812H12114N2042O2406S60
Exact mass: 174949.1584
Mol weight: 175058.02
Type: Monoclonal antibody

## Efficacy
Antineoplastic, Biological response modifier

## Targets
EPCAM (CD326)

The drug described above: Tucotuzumab celmoleukin (USAN/INN)
KEGG drug D09027

## Classification
Target-based classification of drugs > Cell surface molecules and ligands > Cell adhesion molecules: Ig superfamiy > CAMs > EPCAM (CD326)

## Comment
fusion protein of a tucotuzumab and an interleukin-2

## Cross-references
CAS: 339986-90-2
PubChem: 96025710
